L-asparagine biosynthesis in Histophilus somni (strain 2336) (Haemophilus somnus)

Class: Amino-acid biosynthesis

Sub-pathway: L-asparagine from L-aspartate (ammonia route)
Step 1 of 1: Aspartate--ammonia ligase, gene asnA (HSM_0591), UniProt B0US32, EC 6.3.1.1
  L-aspartate + NH4(+) + ATP = L-asparagine + AMP + diphosphate + H(+) [RHEA:11372]
  Location: Cytoplasm
  Evidence for the pathway: by sequence model
